Curated chemical-gene interactions, Comparative Toxicogenomics Database
Organism: organism not stated

The compound results in increased activity of protein:
- OPRD1, OPRM1 (PMID 23818586)

Interactions in context:
- the compound promotes the reaction [[OPRD1 protein binds to OPRM1 protein] which binds to Guanosine 5'-O-(3-Thiotriphosphate)] (PMID 23818586)
- Naltrexone inhibits the reaction [the compound promotes the reaction [[OPRD1 protein binds to OPRM1 protein] which binds to Guanosine 5'-O-(3-Thiotriphosphate)]] (PMID 23818586)

Compound: CYM51010 (MeSH C583602)
